# Nfa3720 regulon

Organism: Nocardia farcinica IFM 10152
Source: RegPrecise 3
Regulator type: Transcription factor
Size: 3 genes in 1 operons
Method: comparative genomics reconstruction; positions are relative to the first gene's start codon

Regulated operons:
- Nfa3720-lp_2743-lp_2744. Site: TATGGTTCATTACATGAGTAATGAACCACT at -20 (score 7). Genes: Nfa3720 (nfa3720): Transcriptional regulator, GntR family; lp_2743 (nfa3730): ABC-type multidrug transport system, ATPase component; lp_2744 (nfa3740): ABC-type multidrug transport system, permease component.

Biological process: Multidrug resistance; Multidrug efflux
Regulator family: GntR/Others
Regulator locus tag: nfa3720
Regulog: Nfa3720 - Nocardiaceae
